Pathway figure: BRAF vs RAS oncogenes: are mutations of the same pathway equal? differential signalling and therapeutic implications
Paper: BRAF vs RAS oncogenes: are mutations of the same pathway equal? differential signalling and therapeutic implications. Eftychia Oikonomou, et al. Oncotarget. 2014 Dec;5(23):11752-11777. PMC4322985, F5

Caption: . Mutant BRAF activation via protein dimerisation.
